Organism: Homo sapiens
Source: UniProt family, family

Members (8):
TENM1, TENM2, TENM3, TENM4, TNC, TNN, TNR, TNXB

Category: Tenascin